Organism: Homo sapiens

Ligands in cell-cell communication lists:
- KLKB1 (Plasma kallikrein): listed by NicheNet v2
- MMP12 (Macrophage metalloelastase): listed by NicheNet v2
- MMP13 (Collagenase 3): listed by NicheNet v2
- MMP14 (Matrix metalloproteinase-14): listed by NicheNet v2
- SERPINA1 (Alpha-1-antitrypsin): listed by NicheNet v2
- SERPINC1 (Antithrombin-III): listed by NicheNet v2
- SERPINE1 (Plasminogen activator inhibitor 1): listed by NicheNet v2
- SERPING1 (Plasma protease C1 inhibitor): listed by NicheNet v2

Receptor: F12
Protein name: Coagulation factor XII